# SNARE priming complex STX17-SNAP29-YKT6
Organism: Homo sapiens
Complex Portal accession: CPX-25786
Assembly: Heterotrimer

Forms a SNARE priming complex on autophagosomes. preparing STX17 and SNAP29 in an optimal conformation to facilitate their subsequent interaction with VAMP8 on lysosomes ensuring efficient membrane fusion. As lysosomes approach the autophagosomes, VAMP8 displaces YKT6 from the priming complex, leading to the formation of a fusogenic SNARE complex, STX17-SNAP29-VAMP8 (CPX-25782).

Properties: When interacting sets of SNAREs are combined, the SNARE motifs spontaneously associate to form elongated coiled coils of four intertwined, parallel alpha-helices (a SNAREpin), with each helix being provided by a different SNARE motif. The centre of the bundle contains 16 stacked layers of interacting side chains. These layers are largely hydrophobic, except for a central 0 layer that contains three highly conserved glutamine (Q) residues and one highly conserved arginine (R) residue. SNARE motifs are classified into Qa-, Qb-, Qc- and R-SNAREs and the hetero-oligomeric SNARE complexes that drive membrane fusion require that each parallel four-helix bundles is invariant and contains one each of the Qa-, Qb-, Qc- and R-SNAREs.

Gene Ontology: autophagosome membrane (GO:0000421); vesicle fusion (GO:0006906); SNARE complex (GO:0031201); membrane fusion priming complex (GO:0120124)

Components:
YKT6 (Synaptobrevin homolog YKT6, UniProt O15498), 1 copy
SNAP29 (Synaptosomal-associated protein 29, UniProt O95721), 1 copy
STX17 (Syntaxin-17, UniProt P56962), 1 copy

Evidence: biological system reconstruction evidence based on paralogy evidence used in manual assertion (ECO:0005546)
References: PMID 32817423, PMID 29790818, PMID 37848589, PMID 23217709, PMID 38534345, PMID 38340317